Fatty acid beta-oxidation in Escherichia coli (strain K12 / MC4100 / BW2952)

Class: Lipid metabolism

Member: Fatty acid oxidation complex subunit alpha, gene fadB (BWG_3522), UniProt C5A020, EC 4.2.1.17, 5.1.2.3, 5.3.3.8, 1.1.1.35
  a (3S)-3-hydroxyacyl-CoA + NAD(+) = a 3-oxoacyl-CoA + NADH + H(+) [RHEA:22432]
  a (3S)-3-hydroxyacyl-CoA = a (2E)-enoyl-CoA + H2O [RHEA:16105]
  a 4-saturated-(3S)-3-hydroxyacyl-CoA = a (3E)-enoyl-CoA + H2O [RHEA:20724]
  (3S)-3-hydroxybutanoyl-CoA = (3R)-3-hydroxybutanoyl-CoA [RHEA:21760]
  a (3Z)-enoyl-CoA = a 4-saturated (2E)-enoyl-CoA [RHEA:45900]
  a (3E)-enoyl-CoA = a 4-saturated (2E)-enoyl-CoA [RHEA:45228]
  Evidence for the pathway: by sequence model
Member: 3-ketoacyl-CoA thiolase, gene fadI (BWG_2114), UniProt C4ZVN3, EC 2.3.1.16
  an acyl-CoA + acetyl-CoA = a 3-oxoacyl-CoA + CoA [RHEA:21564]
  Location: Cytoplasm
  Function: Catalyzes the final step of fatty acid oxidation in which acetyl-CoA is released and the CoA ester of a fatty acid two carbons shorter is formed.
  Evidence for the pathway: by sequence model
Member: Fatty acid oxidation complex subunit alpha, gene fadJ (BWG_2113), UniProt C4ZVN2, EC 4.2.1.17, 5.1.2.3, 1.1.1.35
  a (3S)-3-hydroxyacyl-CoA = a (2E)-enoyl-CoA + H2O [RHEA:16105]
  a 4-saturated-(3S)-3-hydroxyacyl-CoA = a (3E)-enoyl-CoA + H2O [RHEA:20724]
  a (3S)-3-hydroxyacyl-CoA + NAD(+) = a 3-oxoacyl-CoA + NADH + H(+) [RHEA:22432]
  (3S)-3-hydroxybutanoyl-CoA = (3R)-3-hydroxybutanoyl-CoA [RHEA:21760]
  Location: Cytoplasm
  Function: Catalyzes the formation of a hydroxyacyl-CoA by addition of water on enoyl-CoA. Also exhibits 3-hydroxyacyl-CoA epimerase and 3-hydroxyacyl-CoA dehydrogenase activities.
  Evidence for the pathway: by sequence model
